Organism: Homo sapiens
Category: Metabolite Pathway / Drug Action

Summary
Salicylic acid (also named rutranex or salonil) is a nonsteroidal anti-inflammatory drug. Salicylic acid is also an important active metabolite of aspirin (acetylsalicylic acid). It can be used to reduce pain and fever. Salicylic acid can block prostaglandin synthesis by the action of inhibition of prostaglandin G/H synthase 1 and 2. Prostaglandin G/H synthase 1 and 2 catalyze the arachidonic acid to prostaglandin G2, and also catalyze prostaglandin G2 to prostaglandin H2 in the metabolism pathway. Decreased prostaglandin synthesis in many animal model's cell is caused by presence of Salicylic acid.

Reactions
1. PC(14:0/20:4(5Z,8Z,11Z,14Z)) + Water <=> LysoPC(14:0/0:0) + Arachidonic acid; catalyst: Cytosolic phospholipase A2 beta (PLA2G4B); EC 3.1.1.4; in Cytoplasm
2. Arachidonic acid + Oxygen + NADPH => Water + NADP + 20-Hydroxyeicosatetraenoic acid; catalyst: Leukotriene-B(4) omega-hydroxylase 2 (CYP4F3); in Endoplasmic Reticulum
3. Oxygen + Arachidonic acid => 12(S)-HPETE; catalyst: Arachidonate 12-lipoxygenase, 12S-type (ALOX12); in Cytoplasm
4. 12(S)-HPETE => 12(S)-HETE; spontaneous; in Endoplasmic Reticulum
5. 12(S)-HPETE => 12-KETE; spontaneous; in Endoplasmic Reticulum
6. Oxygen + Arachidonic acid => 15(S)-HPETE; catalyst: Arachidonate 15-lipoxygenase (ALOX15); in Cytoplasm
7. 15(S)-HPETE => 5,6-Epoxytetraene; spontaneous; in Endoplasmic Reticulum
8. 5,6-Epoxytetraene => Leukotriene A4; spontaneous; in Endoplasmic Reticulum
9. Water + Leukotriene A4 => Leukotriene B4; catalyst: Leukotriene A-4 hydrolase (LTA4H); EC 3.3.2.6; in Cytoplasm
10. Oxygen + NADPH + Leukotriene B4 => Water + 20-Hydroxy-leukotriene B4 + NADP; catalyst: Leukotriene-B(4) omega-hydroxylase 1 (CYP4F2); in Endoplasmic Reticulum Membrane
11. 20-Hydroxy-leukotriene B4 => 20-Carboxy-leukotriene B4; spontaneous; in Endoplasmic Reticulum
12. Leukotriene B4 => 12-Keto-leukotriene B4; spontaneous; in Endoplasmic Reticulum Membrane
13. Leukotriene A4 + Glutathione => Leukotriene C4; catalyst: Leukotriene C4 synthase (LTC4S); EC 4.4.1.20; in Endoplasmic Reticulum Membrane
14. Water + Leukotriene C4 => Leukotriene D4 + L-Glutamic acid; catalyst: Gamma-glutamyltranspeptidase 1 (GGT1); in Cytoplasm
15. 15(S)-HPETE + 2 Glutathione => Water + Oxidized glutathione + 15(S)-HETE; catalyst: Glutathione peroxidase 1 (GPX1); EC 1.11.1.9; in Cytoplasm
16. 15(S)-HPETE + Oxygen => Water + 15H-11,12-EETA; catalyst: Cytochrome P450 2C8 (CYP2C8); EC 1.14.14.1; in Endoplasmic Reticulum Membrane
17. Oxygen + 15H-11,12-EETA => Water + 11,12,15-THETA; catalyst: Cytochrome P450 2C8 (CYP2C8); EC 1.14.14.1; in Endoplasmic Reticulum Membrane
18. 15(S)-HPETE + Oxygen => Water + 11H-14,15-EETA; catalyst: Cytochrome P450 2C8 (CYP2C8); EC 1.14.14.1; in Endoplasmic Reticulum Membrane
19. Oxygen + 11H-14,15-EETA => Water + 11,14,15-THETA; catalyst: Cytochrome P450 2C8 (CYP2C8); EC 1.14.14.1; in Endoplasmic Reticulum Membrane
20. Oxygen + Arachidonic acid => 8(S)-HPETE; catalyst: Arachidonate 15-lipoxygenase B (ALOX15B); in Cytoplasm
21. 8(S)-HPETE => 8-HETE; spontaneous; in Endoplasmic Reticulum
22. Arachidonic acid + Oxygen => Water + 20-Hydroxyeicosatetraenoic acid; catalyst: Cytochrome P450 4F8 (CYP4F8) in Endoplasmic Reticulum, Cytochrome P450 2U1 (CYP2U1), Cytochrome P450 4A11 (CYP4A11); EC 1.14.15.3; in Endoplasmic Reticulum Membrane
23. Arachidonic acid => 8-Isoprostane; spontaneous; in Endoplasmic Reticulum
24. 8-Isoprostane => 2,3-Dinor-8iso prostaglandin F1α; spontaneous; in Endoplasmic Reticulum
25. 8-Isoprostane => 2,3-Dinor-8iso prostaglandin F2α; spontaneous; in Endoplasmic Reticulum
26. Oxygen + Arachidonic acid => Water + 5,6-Epoxy-8,11,14-eicosatrienoic acid; catalyst: Cytochrome P450 2B6 (CYP2B6); EC 1.14.13.-; in Endoplasmic Reticulum Membrane
27. Water + 5,6-Epoxy-8,11,14-eicosatrienoic acid => 5,6-DHET; catalyst: Epoxide hydratase 2 (EPHX2); in Cytoplasm
28. Oxygen + Arachidonic acid => Water + 8,9-Epoxyeicosatrienoic acid; catalyst: Cytochrome P450 2B6 (CYP2B6); EC 1.14.13.-; in Endoplasmic Reticulum Membrane
29. Water + 8,9-Epoxyeicosatrienoic acid => 8,9-DiHETrE; catalyst: Epoxide hydratase 2 (EPHX2); in Cytoplasm
30. Oxygen + Arachidonic acid => Water + 5-HPETE; catalyst: Arachidonate 5-lipoxygenase (ALOX5); EC 1.13.11.34; in Cytoplasm
31. 5-HPETE + 2 Glutathione => 5-HETE + Water + Oxidized glutathione; catalyst: Glutathione peroxidase 1 (GPX1); EC 1.11.1.9; in Cytoplasm
32. 5-HETE => 5-KETE; spontaneous; in Endoplasmic Reticulum
33. Oxygen + 5-HPETE => Water + Leukotriene A4; catalyst: Arachidonate 5-lipoxygenase (ALOX5); EC 1.13.11.34; in Cytoplasm
34. Oxygen + Arachidonic acid => 19(S)-HETE + Water; catalyst: Cytochrome P450 2U1 (CYP2U1), Cytochrome P450 2J2 (CYP2J2), Cytochrome P450 2E1 (CYP2E1); in Endoplasmic Reticulum Membrane
35. Oxygen + Arachidonic acid => 12(R)-HPETE; catalyst: Arachidonate 12-lipoxygenase, 12R-type (ALOX12B); EC 1.13.11.-; in Endoplasmic Reticulum Membrane
36. 12(R)-HPETE => 12(R)-HETE; spontaneous; in Endoplasmic Reticulum
37. Oxygen + Arachidonic acid => Water + 11,12-Epoxyeicosatrienoic acid; catalyst: Cytochrome P450 2B6 (CYP2B6); EC 1.14.13.-; in Endoplasmic Reticulum Membrane
38. 11,12-Epoxyeicosatrienoic acid + Water => 11,12-DiHETrE; catalyst: Epoxide hydratase 2 (EPHX2); in Cytoplasm
39. Oxygen + Arachidonic acid => Water + 16(R)-HETE; catalyst: Cytochrome P450 2C8 (CYP2C8); EC 1.14.14.1; in Endoplasmic Reticulum Membrane
40. Oxygen + Arachidonic acid => Water + 14,15-Epoxy-5,8,11-eicosatrienoic acid; catalyst: Cytochrome P450 2B6 (CYP2B6); EC 1.14.13.-; in Endoplasmic Reticulum Membrane
41. 14,15-Epoxy-5,8,11-eicosatrienoic acid + Water => 14,15-DiHETrE; catalyst: Epoxide hydratase 2 (EPHX2); in Cytoplasm
42. 2 Oxygen + Arachidonic acid => Prostaglandin G2; catalyst: Prostaglandin G/H synthase 2 (PTGS2), Prostaglandin G/H synthase 1 (PTGS1); EC 1.14.99.1; in Endoplasmic Reticulum Membrane
43. Prostaglandin G2 => Water + Prostaglandin H2; catalyst: Prostaglandin G/H synthase 2 (PTGS2), Prostaglandin G/H synthase 1 (PTGS1); EC 1.14.99.1; in Endoplasmic Reticulum Membrane
44. Prostaglandin H2 => Thromboxane A2; catalyst: Thromboxane-A synthase (TBXAS1); EC 5.3.99.5; in Endoplasmic Reticulum Membrane
45. Thromboxane A2 => Thromboxane B2; spontaneous; in Endoplasmic Reticulum
46. Thromboxane B2 => 11-Dehydro-thromboxane B2; spontaneous; in Endoplasmic Reticulum
47. Prostaglandin H2 => Prostaglandin I2; catalyst: Prostacyclin synthase (PTGIS); EC 5.3.99.4; in Endoplasmic Reticulum Membrane
48. Prostaglandin I2 => 6-Keto-prostaglandin F1a; spontaneous; in Endoplasmic Reticulum
49. 6-Keto-prostaglandin F1a => 6-Ketoprostaglandin E1; spontaneous; in Endoplasmic Reticulum
50. Prostaglandin H2 => Prostaglandin E2; catalyst: Prostaglandin E synthase (PTGES); EC 5.3.99.3; in Endoplasmic Reticulum Membrane
51. Prostaglandin E2 + NADPH => Prostaglandin F2a + NADP; catalyst: Carbonyl reductase [NADPH] 1 (CBR1); in Cytoplasm
52. Prostaglandin E2 => Prostaglandin A2; spontaneous; in Endoplasmic Reticulum
53. Prostaglandin A2 => Prostaglandin-c2; spontaneous; in Endoplasmic Reticulum
54. Prostaglandin-c2 => Prostaglandin B2; spontaneous; in Endoplasmic Reticulum
55. Prostaglandin H2 => Prostaglandin D2; catalyst: Prostaglandin-H2 D-isomerase (PTGDS); EC 5.3.99.2; in Cytoplasm
56. Prostaglandin D2 => Prostaglandin J2; spontaneous; in Endoplasmic Reticulum
57. Prostaglandin J2 => δ-12-Prostaglandin J2; spontaneous; in Endoplasmic Reticulum
58. δ-12-Prostaglandin J2 => 15-Deoxy-d-12,14-PGJ2; spontaneous; in Endoplasmic Reticulum
59. Prostaglandin D2 + NADPH => 11-Epi-PGF2a + NADP; catalyst: Aldo-keto reductase family 1 member C3 (AKR1C3); in Cytoplasm
60. Prostaglandin H2 => Prostaglandin F2a; catalyst: Prostamide/prostaglandin F synthase (PRXL2B); EC 1.11.1.20; in Cytoplasm

Regulation
Inhibition (-): Salicylic acid [Cytosol]; Prostaglandin G/H synthase 1 (PTGS1) [Endoplasmic Reticulum]; Salicylic Acid inhibition of Prostaglandin G/H synthase 1
Inhibition (-): Prostaglandin G/H synthase 2 (PTGS2) [Endoplasmic Reticulum]; Salicylic acid [Cytosol]; Salicylic Acid inhibition of Prostaglandin G/H synthase 2

Linked pathways
Salicylic Acid inhibition of Prostaglandin G/H synthase 2; Salicylic Acid inhibition of Prostaglandin G/H synthase 1

Proteins
Cytochrome P450 4A11 (CYP4A11, Q02928); Aldo-keto reductase family 1 member C3 (AKR1C3, P42330); Leukotriene C4 synthase (LTC4S, Q16873); Glutathione peroxidase 1 (GPX1, P07203); Cytochrome P450 2U1 (CYP2U1, Q7Z449); Cytochrome P450 2E1 (CYP2E1, P05181); Cytochrome P450 2B6 (CYP2B6, P20813); Cytochrome P450 4F8 (CYP4F8, P98187); Cytochrome P450 2J2 (CYP2J2, P51589); Cytochrome P450 2C8 (CYP2C8, P10632); Prostaglandin-H2 D-isomerase (PTGDS, P41222); Thromboxane-A synthase (TBXAS1, P24557); Prostaglandin E synthase (PTGES, O14684); Carbonyl reductase [NADPH] 1 (CBR1, P16152); Cytosolic phospholipase A2 beta (PLA2G4B, P0C869); Prostacyclin synthase (PTGIS, Q16647); Bifunctional epoxide hydrolase 2 (EPHX2, P34913); Gamma-glutamyltranspeptidase 1 (GGT1, P19440); Leukotriene-B(4) omega-hydroxylase 2 (CYP4F3, Q08477); Leukotriene-B(4) omega-hydroxylase 1 (CYP4F2, P78329); Leukotriene A-4 hydrolase (LTA4H, P09960); Prostamide/prostaglandin F synthase (PRXL2B, Q8TBF2); Arachidonate 15-lipoxygenase (ALOX15, P16050); Arachidonate 12-lipoxygenase, 12S-type (ALOX12, P18054); Arachidonate 15-lipoxygenase B (ALOX15B, O15296); Prostaglandin G/H synthase 1 (PTGS1, P23219); Prostaglandin G/H synthase 2 (PTGS2, P35354); Arachidonate 5-lipoxygenase (ALOX5, P09917); Arachidonate 12-lipoxygenase, 12R-type (ALOX12B, O75342)

Metabolites
11,12,15-THETA; 11,12-DiHETrE; 11,12-Epoxyeicosatrienoic acid; 11,14,15-THETA; 11-Dehydro-thromboxane B2; 11-Epi-PGF2a; 11H-14,15-EETA; 12(R)-HETE; 12(R)-HPETE; 12(S)-HETE; 12(S)-HPETE; 12-KETE; 12-Keto-leukotriene B4; 14,15-DiHETrE; 14,15-Epoxy-5,8,11-eicosatrienoic acid; 15(S)-HETE; 15(S)-HPETE; 15-Deoxy-d-12,14-PGJ2; 15H-11,12-EETA; 16(R)-HETE; 19(S)-HETE; 2,3-Dinor-8iso prostaglandin F1α; 2,3-Dinor-8iso prostaglandin F2α; 20-Carboxy-leukotriene B4; 20-Hydroxy-leukotriene B4; 20-Hydroxyeicosatetraenoic acid; 5,6-DHET; 5,6-Epoxy-8,11,14-eicosatrienoic acid; 5,6-Epoxytetraene; 5-HETE; 5-HPETE; 5-KETE; 6-Keto-prostaglandin F1a; 6-Ketoprostaglandin E1; 8(S)-HPETE; 8,9-DiHETrE; 8,9-Epoxyeicosatrienoic acid; 8-HETE; 8-Isoprostane; Arachidonic acid; Glutathione; L-Glutamic acid; Leukotriene A4; Leukotriene B4; Leukotriene C4; Leukotriene D4; LysoPC(14:0/0:0); NADP; NADPH; Oxidized glutathione; Oxygen; PC(14:0/20:4(5Z,8Z,11Z,14Z)); Prostaglandin A2; Prostaglandin B2; Prostaglandin D2; Prostaglandin E2; Prostaglandin F2a; Prostaglandin G2; Prostaglandin H2; Prostaglandin I2; Prostaglandin J2; Prostaglandin-c2; Salicylic acid; Thromboxane A2; Thromboxane B2; Water; δ-12-Prostaglandin J2

References
PMID 11493722, PMID 6849732, PMID 2512924, PMID 1907252, PMID 1734857, PMID 8181472, PMID 8473346, PMID 1380156, PMID 10492403, PMID 10860554, PMID 10833273, PMID 3654641, PMID 2821541, PMID 7628486, PMID 8052639, PMID 7937884, PMID 8626689, PMID 2904146, PMID 2907498, PMID 2563599, PMID 10220143, PMID 12496980, PMID 3658677, PMID 8185632

Pathway: Salicylic Acid Action Pathway (SMP0000709, PW000686)